Pathway: pectin degradation
Organism: Hesperocyparis arizonica (Arizona cypress) (Cupressus arizonica)

Class: Glycan metabolism

Sub-pathway: 2-dehydro-3-deoxy-D-gluconate from pectin
Step 2 of 5: Pectate lyase 1, UniProt Q9SCG9, EC 4.2.2.2
  Eliminative cleavage of (1->4)-alpha-D-galacturonan to give oligosaccharides with 4-deoxy-alpha-D-galact-4-enuronosyl groups at their non-reducing ends.
  Cofactors: Ca(2+)
